Drug targets downstream of receptor tyrosine kinases involved in synovial sarcoma (RTK)
Synovial sarcoma: recent discoveries as a roadmap to new avenues for therapy. Torsten O. Nielsen, et al. Cancer Discov. ;5(2):124-134. PMC4320664, F3

Drug targets downstream of receptor tyrosine kinases involved in synovial sarcoma (RTK). Extensive cross-talk and feedback regulation are observed in pro-survival signaling through MAPK/ERK and AKT/MTOR pathways. Intrinsic drug resistance to monotherapies can be mediated by activation of prosurvival signaling in either pathway, due to removal of inhibitory feedback (red lines). Drug targets discussed in the text are shown in green. BH3 represents pro-apoptotic BH3-domain-only proteins, and their activation by stress activated protein kinases is shown (SAPK: JNK, p38). Dashed lines represent nuclear export and translation of mRNA to protein.

Text mining of the figure suggests these Homo sapiens genes: IGF1R, PDK1, IRS1, PTEN, FBXW8, RICTOR, BAD, MTOR, BCL2, GRB10, BAX, GSK3B, FOXO3, TSC2, TSC1, TLE1, SS18, ATF2, DUSP10, ELK1, EGR1, MCL1
Text mining of the figure suggests these Mus musculus genes: Igf1r, ras, Pdk1, Irs1, Pten, Fbxw8, Rictor, Bad, Mtor, Bcl2, Grb10, Bax, Gsk3b, Foxo3, Tsc2, Tsc1, Tle1, Ss18, Atf2, Dusp10, Dusp1, Elk1, Egr1, Mcl1
